A KEGG ortholog group

Pathways:
* Protein export (map03060)

Functional classification:
* KEGG Orthology (KO) > Brite Hierarchies > Protein families: genetic information processing > DNA repair and recombination proteins
* DNA repair and recombination proteins > Eukaryotic type > Check point factors > BAG6-UBL4A-GET4 complex

Name of this ortholog: large proline-rich protein BAG6
KEGG ortholog K23390
Symbol: BAG6

Genes in model organisms:
* Homo sapiens (human): BAG6
* Mus musculus (house mouse): Bag6
* Drosophila melanogaster (fruit fly): CG7546
* Rattus norvegicus (rat): Bag6
* Danio rerio (zebrafish): bag6l, bag6

Cross-references:
* GO: 0030544 0031593 0051787

References:
* Banerji J et al. A gene pair from the human major histocompatibility complex encodes large proline-rich proteins with multiple repeated motifs and a single ubiquitin-like domain. Proc Natl Acad Sci U S A 87:2374-8 (1990) PMID:2156268
